secondary DISC (RIP1, TRAF2, NEMO, FADD, TRADD, caspase-8 caspase-10)
Signalling relations curated in SPIKE. Organism: Homo sapiens.
TRAIL and cancer therapy Cancer Letters 263 (2008) 14?25 Frank A.E. Kruyt Oncogene (2003) 22, 8543?8567 A decade of caspases Alexei Degterev1, Michael Boyce1 and Junying Yuan,1

MOLECULAR AND CELLULAR BIOLOGY. 2009, Vol. 29:303?314

Complex with members: FADD, CASP8, CASP10
Upstream: DISC activates (+) secondary DISC by physical interaction, acting on FADD [Malhi 2008, PMID 18471544]
Upstream: NOL3 inhibits (-) secondary DISC by physical interaction, acting on FADD [Nam 2004, PMID 15383280]